Reaction: 2-oxoglutarate (MNXM1368744) + gibberellin A12 (MNXM496901) + O2 (MNXM735438) = CO2 (MNXM13) + succinate (MNXM25) + gibberellin A15 (MNXM739776)
Mass and charge balanced.

The same reaction in each source database:
- KEGG: Gibberellin A12 + 2-Oxoglutarate + Oxygen <=> Gibberellin A15 open lactone + Succinate + CO2
- MetaCyc: gibberellin A12 + dioxygen + 2-oxoglutarate => gibberellin A15 (open lactone form) + CO2 + succinate
- Rhea: gibberellin A12 + 2-oxoglutarate + O2 = gibberellin A15 + succinate + CO2
- SABIO-RK: O2 + 2-Oxoglutarate + Gibberellin A12 = CO2 + Succinate + Gibberellin A15
- ModelSEED: O2 + 2-Oxoglutarate + Gibberellin A12 = CO2 + Succinate + Gibberellin A15 open lactone

Names: (gibberellin-44),2-oxoglutarate:oxygen oxidoreductase; R06322; RXN1F-162.c; gibberellin-44 dioxygenase
EC numbers: 1.14.11; 1.14.11.-; 1.14.11.12 (gibberellin-44 dioxygenase)
Source identifiers: KEGG R06322, MetaCyc RXN1F-162, Rhea 60776, SABIO-RK 5904, ModelSEED rxn04195, ModelSEED rxn26509
MetaNetX MNXR152415
